Reaction: NAD+ + Methanol <-> Nicotinamide + alpha-1-O-Methyl-adenosine diphosphoribose (SABIO-RK)

Plasmodium falciparum: protein acetyllysine N-acetyltransferase (EC 2.3.1.286), Sir2A (Q8IE47), PF3D7_0617900 (C6KT19). Source: Plasmodium falciparum Sir2 is an NAD+-dependent deacetylase and an acetyllysine-dependent and acetyllysine-independent NAD+ glycohydrolase (PMID 18729382).
  - Methanol + NAD+ => Nicotinamide + alpha-1-O-Methyl-adenosine diphosphoribose; inhibited by acetylated Histone H3-peptide; rate law Competitive inhibition; recombinant; 30 °C; Ki(acetylated Histone H3-peptide) 7e-05 M, concentration(unknown compound) 8e-06 M, kcat 0.00027 s^-1, rate const. 0.00138 s^-1, concentration(NAD+) 0.0004 M, concentration(Methanol) 0.3